Compound: 2alpha-(Hydroxymethyl)-5alpha-androstane-3beta,17beta-diol
KEGG compound C14970

Properties
  Formula: C20H34O3
  Exact mass: 322.2508
  Mol weight: 322.4822

Cross-references
  PubChem: 17395968
  ChEBI: 79494
  NIKKAJI: J2.791.383K
